Level of organisation: Population
Component: object population of organisms (PCO:0000001), action decreased
Upstream events: Accelerated, Aging; Abnormal, Foraging activity and behavior; impaired, Development
Downstream events: impaired, Hive thermoregulation; Death/Failure, Colony

Name: Decrease, Number of worker bees
Key event 572, AOP-Wiki

Part of:
- Nicotinic acetylcholine receptor activation contributes to accumulation of damaged mitochondrial DNA and leads to colony loss/failure (AOP 80, as adverse outcome)
- Increased metabolic stress contributes to abnormal foraging and leads to colony loss/failure (AOP 81, as adverse outcome)
- Suppression of immune system contributes to impaired development and leads to colony loss/failure (AOP 84, as adverse outcome)
- Suppression of immune system contributes to abnormal foraging and leads to colony loss/failure (AOP 85, as adverse outcome)